Pathway: tetrahydrofolate biosynthesis
Organism: Synechocystis sp. (strain ATCC 27184 / PCC 6803 / Kazusa)

Class: Cofactor biosynthesis

Sub-pathway: 2-amino-4-hydroxy-6-hydroxymethyl-7,8-dihydropteridine diphosphate from 7,8-dihydroneopterin triphosphate
Step 3 of 4: Probable dihydroneopterin aldolase, gene folB (slr1626), UniProt P74342, EC 4.1.2.25
  7,8-dihydroneopterin = 6-hydroxymethyl-7,8-dihydropterin + glycolaldehyde [RHEA:10540]
Step 4 of 4: 2-amino-4-hydroxy-6-hydroxymethyldihydropteridine pyrophosphokinase, gene folK (slr1093), UniProt P72736, EC 2.7.6.3
  6-hydroxymethyl-7,8-dihydropterin + ATP = (7,8-dihydropterin-6-yl)methyl diphosphate + AMP + H(+) [RHEA:11412]
  Function: Catalyzes the transfer of pyrophosphate from adenosine triphosphate (ATP) to 6-hydroxymethyl-7,8-dihydropterin, an enzymatic step in folate biosynthesis pathway.
  Evidence for the pathway: by similarity

Sub-pathway: 7,8-dihydrofolate from 2-amino-4-hydroxy-6-hydroxymethyl-7,8-dihydropteridine diphosphate and 4-aminobenzoate
Step 1 of 2: Dihydropteroate synthase, gene folP (slr2026), UniProt P73248, EC 2.5.1.15
  (7,8-dihydropterin-6-yl)methyl diphosphate + 4-aminobenzoate = 7,8-dihydropteroate + diphosphate [RHEA:19949]
  Cofactors: Mg(2+)
  Function: Catalyzes the condensation of para-aminobenzoate (pABA) with 6-hydroxymethyl-7,8-dihydropterin diphosphate (DHPt-PP) to form 7,8-dihydropteroate (H2Pte), the immediate precursor of folate derivatives.
